Curated chemical-gene interactions, Comparative Toxicogenomics Database
Organism: Homo sapiens

The compound results in increased expression of mRNA:
- ATF3, DNAJB4, HSPA6, HSPH1 (PMID 23999411)
- AKR1C2, HMOX1 (PMID 25724174)
- IL1A, IL1B (PMID 33715048)
- CXCL8 (PMID 21920952)
- GCLM (PMID 27965148)

The compound analog affects the expression of mRNA:
- CXCL8, IL6 (PMID 20200221)

The compound results in increased activity of promoter:
- AKR1C2 (PMID 21195160)

The compound results in decreased expression of mRNA:
- COL1A1 (PMID 28760545)

The compound results in decreased activity of protein:
- CTSS (PMID 16671891)

The compound results in increased expression of protein:
- IL18 (PMID 23063874)

Interactions in context:
- the compound inhibits the reaction [ABCA1 protein results in increased export of Cholesterol] (PMID 15983222)
- AKR1B1 protein results in increased reduction of the compound (PMID 10510318)
- [CYP2C19 protein results in increased metabolism of and results in increased susceptibility to sudoxicam] which results in increased chemical synthesis of the compound (PMID 33253783)
- [CYP2C8 protein results in increased metabolism of and results in increased susceptibility to sudoxicam] which results in increased chemical synthesis of the compound (PMID 33253783)
- [CYP3A4 protein results in increased metabolism of and results in increased susceptibility to sudoxicam] which results in increased chemical synthesis of the compound (PMID 33253783)

Effects on cell and tissue processes:
- the compound results in increased cilium disassembly, in Kidney Tubules, Proximal, Epithelial Cells, Cell Line (PMID 28760545)
- the compound results in decreased intermediate filament cytoskeleton organization, in Kidney Tubules, Proximal, Epithelial Cells, Cell Line (PMID 28760545)
- the compound results in increased positive regulation of cell death, in Kidney Tubules, Proximal, Epithelial Cells, Cell Line (PMID 28760545)
- the compound results in increased positive regulation of transcription from RNA polymerase II promoter in response to oxidative stress, in Keratinocytes, Cell Line (PMID 32335162)
- the compound results in decreased positive regulation of wound healing, spreading of epidermal cells, in Kidney Tubules, Proximal, Epithelial Cells, Cell Line (PMID 28760545)
- [[1-aminobenzotriazole results in decreased xenobiotic metabolic process] which results in decreased metabolism of sudoxicam] which results in decreased chemical synthesis of the compound, in Sf9 Cells (PMID 33253783)
- [[alpha-naphthoflavone results in increased xenobiotic metabolic process] which results in increased metabolism of sudoxicam] which results in increased chemical synthesis of the compound, in Sf9 Cells (PMID 33253783)
- [[Fomepizole results in decreased xenobiotic metabolic process] which results in decreased metabolism of sudoxicam] which results in decreased chemical synthesis of the compound, in Sf9 Cells (PMID 33253783)
- [[montelukast results in decreased xenobiotic metabolic process] which results in decreased metabolism of sudoxicam] which results in decreased chemical synthesis of the compound, in Sf9 Cells (PMID 33253783)
- [[N-3-benzylnirvanol results in decreased xenobiotic metabolic process] which results in decreased metabolism of sudoxicam] which results in decreased chemical synthesis of the compound, in Sf9 Cells (PMID 33253783)
- [[Quinidine results in decreased xenobiotic metabolic process] which results in decreased metabolism of sudoxicam] which results in decreased chemical synthesis of the compound, in Sf9 Cells (PMID 33253783)
- [[Ticlopidine results in decreased xenobiotic metabolic process] which results in decreased metabolism of sudoxicam] which results in decreased chemical synthesis of the compound, in Sf9 Cells (PMID 33253783)

Compound: Glyoxal (MeSH D006037)
